pathway: Respiration

ModelSEED model template for Gram-positive bacteria, version 7. Each reaction is followed by the functional roles that bring it into a model.

O2 + 4 H+ + 4 Cytochrome c2+ => 2 H2O + 4 Cytochrome c3+ (rxn00058; conditional)
Citrate => Isocitrate (rxn00973; conditional)
NADP + H+ + Reducedferredoxin => NADPH + Oxidizedferredoxin (rxn05937; conditional)
NADP + Protein dithiol <=> NADPH + H+ + Protein disulfide (rxn06526; conditional)
  requires: Cytochrome c-type biogenesis protein DsbD, protein-disulfide reductase (EC 1.8.1.8)
NADH + H+ + d-biotin d-sulfoxide => H2O + NAD + BIOT (rxn08178; conditional)
  requires: Biotin sulfoxide reductase (EC 1.-.-.-) OR Biotin sulfoxide reductase OR Free methionine-(S)-sulfoxide reductase
NADPH + H+ + Ubiquinone-8 => NADP + Ubiquinol-8 (rxn08977; conditional)
  requires: NAD(P)H-quinone oxidoreductase chain K (EC 1.6.5.2) AND NAD(P)H-quinone oxidoreductase subunit 3 (EC 1.6.5.2) AND NAD(P)H-quinone oxidoreductase chain 5 (EC 1.6.5.2) AND NAD(P)H-quinone oxidoreductase chain J (EC 1.6.5.2) AND NAD(P)H-quinone oxidoreductase chain H (EC 1.6.5.2) AND NAD(P)H-quinone oxidoreductase chain I (EC 1.6.5.2)
0.5 O2 [cytosol] + 6 H+ [cytosol] + 2 Cytochrome c2+ [cytosol] => H2O [cytosol] + 4 H+ [extracellular] + 2 Cytochrome c3+ [cytosol] (rxn10043; conditional)
0.5 O2 [cytosol] + 4 H+ [cytosol] + mql7 [cytosol] => H2O [cytosol] + 4 H+ [extracellular] + Menaquinone 7 [cytosol] (rxn10046; conditional)
  requires: AA3-600 quinol oxidase subunit I AND AA3-600 quinol oxidase subunit IIII AND AA3-600 quinol oxidase subunit II AND AA3-600 quinol oxidase subunit IV
DMSO + Menaquinol 8 <=> H2O + Methyl sulfide + Menaquinone 8 (rxn08354; conditional)
  requires: Anaerobic dimethyl sulfoxide reductase chain C (EC 1.8.99.-) AND Anaerobic dimethyl sulfoxide reductase chain C (EC 1.8.5.3) AND Anaerobic dimethyl sulfoxide reductase chain C (EC 1.8.5.3), anchor subunit AND Anaerobic dimethyl sulfoxide reductase chain B (EC 1.8.99.-) AND Anaerobic dimethyl sulfoxide reductase chain B (EC 1.8.5.3), iron-sulfur binding subunit AND Anaerobic dimethyl sulfoxide reductase chain B (EC 1.8.5.3) AND Anaerobic dimethyl sulfoxide reductase chain A (EC 1.8.99.-) AND Anaerobic dimethyl sulfoxide reductase chain A (EC 1.8.5.3) AND Anaerobic dimethyl sulfoxide reductase chain A (EC 1.8.5.3), molybdopterin-binding domain
NADPH + H+ + Menaquinone 8 => NADP + Menaquinol 8 (rxn08978; conditional)
  requires: NAD(P)H-quinone oxidoreductase chain K (EC 1.6.5.2) AND NAD(P)H-quinone oxidoreductase subunit 3 (EC 1.6.5.2) AND NAD(P)H-quinone oxidoreductase chain 5 (EC 1.6.5.2) AND NAD(P)H-quinone oxidoreductase chain J (EC 1.6.5.2) AND NAD(P)H-quinone oxidoreductase chain H (EC 1.6.5.2) AND NAD(P)H-quinone oxidoreductase chain I (EC 1.6.5.2)
H+ + (CH3)3NO + Menaquinol 8 <=> H2O + (CH3)3N + Menaquinone 8 (rxn09313; conditional)
  requires: Trimethylamine-N-oxide reductase (EC 1.7.2.3), TorA OR Trimethylamine-N-oxide reductase (EC 1.6.6.9), TorA OR Trimethylamine-N-oxide reductase associated c-type cytochrome, TorY OR Trimethylamine-N-oxide reductase associated c-type cytochrome, TorC OR Trimethylamine-N-oxide reductase (EC 1.7.2.3), TorZ
NADH [cytosol] + 3 H+ [cytosol] + Menaquinone 8 [cytosol] => NAD [cytosol] + 2 H+ [extracellular] + Menaquinol 8 [cytosol] (rxn10123; conditional)
  requires: NADH-quinone oxidoreductase subunit 15 (EC 1.6.99.5) AND NADH-quinone oxidoreductase chain F 2 (EC 1.6.99.5) AND NAD(P)H-quinone oxidoreductase chain I (EC 1.6.5.2) AND NAD(P)H-quinone oxidoreductase chain K (EC 1.6.5.2) AND NAD(P)H-quinone oxidoreductase chain 5 (EC 1.6.5.2) AND NAD(P)H-quinone oxidoreductase chain J (EC 1.6.5.2) AND NAD(P)H-quinone oxidoreductase subunit 3 (EC 1.6.5.2) AND NAD(P)H-quinone oxidoreductase chain H (EC 1.6.5.2) AND NADH oxidase (EC 1.6.99.3)
DMSO + 2-Demethylmenaquinol 8 <=> H2O + Methyl sulfide + 2-Demethylmenaquinone 8 (rxn08356; conditional)
  requires: Anaerobic dimethyl sulfoxide reductase chain C (EC 1.8.99.-) AND Anaerobic dimethyl sulfoxide reductase chain C (EC 1.8.5.3) AND Anaerobic dimethyl sulfoxide reductase chain C (EC 1.8.5.3), anchor subunit AND Anaerobic dimethyl sulfoxide reductase chain B (EC 1.8.99.-) AND Anaerobic dimethyl sulfoxide reductase chain B (EC 1.8.5.3), iron-sulfur binding subunit AND Anaerobic dimethyl sulfoxide reductase chain B (EC 1.8.5.3) AND Anaerobic dimethyl sulfoxide reductase chain A (EC 1.8.99.-) AND Anaerobic dimethyl sulfoxide reductase chain A (EC 1.8.5.3) AND Anaerobic dimethyl sulfoxide reductase chain A (EC 1.8.5.3), molybdopterin-binding domain
NADPH + H+ + 2-Demethylmenaquinone 8 => NADP + 2-Demethylmenaquinol 8 (rxn08979; conditional)
  requires: NAD(P)H-quinone oxidoreductase chain K (EC 1.6.5.2) AND NAD(P)H-quinone oxidoreductase subunit 3 (EC 1.6.5.2) AND NAD(P)H-quinone oxidoreductase chain 5 (EC 1.6.5.2) AND NAD(P)H-quinone oxidoreductase chain J (EC 1.6.5.2) AND NAD(P)H-quinone oxidoreductase chain H (EC 1.6.5.2) AND NAD(P)H-quinone oxidoreductase chain I (EC 1.6.5.2)
H+ + (CH3)3NO + 2-Demethylmenaquinol 8 <=> H2O + (CH3)3N + 2-Demethylmenaquinone 8 (rxn09315; conditional)
  requires: Anaerobic dimethyl sulfoxide reductase chain C (EC 1.8.99.-) AND Anaerobic dimethyl sulfoxide reductase chain C (EC 1.8.5.3) AND Anaerobic dimethyl sulfoxide reductase chain C (EC 1.8.5.3), anchor subunit AND Anaerobic dimethyl sulfoxide reductase chain B (EC 1.8.99.-) AND Anaerobic dimethyl sulfoxide reductase chain B (EC 1.8.5.3), iron-sulfur binding subunit AND Anaerobic dimethyl sulfoxide reductase chain B (EC 1.8.5.3) AND Anaerobic dimethyl sulfoxide reductase chain A (EC 1.8.99.-) AND Anaerobic dimethyl sulfoxide reductase chain A (EC 1.8.5.3) AND Anaerobic dimethyl sulfoxide reductase chain A (EC 1.8.5.3), molybdopterin-binding domain
NADH [cytosol] + 3.8 H+ [cytosol] + 2-Demethylmenaquinone 8 [cytosol] <=> NAD [cytosol] + 2.8 H+ [extracellular] + 2-Demethylmenaquinol 8 [cytosol] (rxn10124; conditional)
  requires: NADH-quinone oxidoreductase subunit 15 (EC 1.6.99.5) AND NADH-quinone oxidoreductase chain F 2 (EC 1.6.99.5) AND NAD(P)H-quinone oxidoreductase chain I (EC 1.6.5.2) AND NAD(P)H-quinone oxidoreductase chain K (EC 1.6.5.2) AND NAD(P)H-quinone oxidoreductase chain 5 (EC 1.6.5.2) AND NAD(P)H-quinone oxidoreductase chain J (EC 1.6.5.2) AND NAD(P)H-quinone oxidoreductase subunit 3 (EC 1.6.5.2) AND NAD(P)H-quinone oxidoreductase chain H (EC 1.6.5.2) AND NADH oxidase (EC 1.6.99.3)